# Repaglinide Drug Metabolism Action Pathway (PW145013)

Organism: Homo sapiens
Category: Drug Action

## Compounds and other labels in the diagram
Repaglinide